Organism: Lacticaseibacillus paracasei (strain ATCC 334 / BCRC 17002 / CCUG 31169 / CIP 107868 / KCTC 3260 / NRRL B-441) (Lactobacillus paracasei)

Member: Phosphate acyltransferase, gene plsX (LSEI_1614), UniProt Q038I4, EC 2.3.1.274
  a fatty acyl-[ACP] + phosphate = an acyl phosphate + holo-[ACP] [RHEA:42292]
  Location: Cytoplasm
  Function: Catalyzes the reversible formation of acyl-phosphate (acyl-PO(4)) from acyl-[acyl-carrier-protein] (acyl-ACP). This enzyme utilizes acyl-ACP as fatty acyl donor, but not acyl-CoA.
  Evidence for the pathway: by sequence model
Member: Glycerol-3-phosphate acyltransferase, gene plsY (LSEI_1407), UniProt Q039D7, EC 2.3.1.275
  an acyl phosphate + sn-glycerol 3-phosphate = a 1-acyl-sn-glycero-3-phosphate + phosphate [RHEA:34075]
  Location: Cell membrane; Multi-pass membrane protein
  Function: Catalyzes the transfer of an acyl group from acyl-phosphate (acyl-PO(4)) to glycerol-3-phosphate (G3P) to form lysophosphatidic acid (LPA). This enzyme utilizes acyl-phosphate as fatty acyl donor, but not acyl-CoA or acyl-ACP.
  Evidence for the pathway: by sequence model

Pathway: phospholipid metabolism (lipid metabolism) in Lacticaseibacillus paracasei (strain ATCC 334 / BCRC 17002 / CCUG 31169 / CIP 107868 / KCTC 3260 / NRRL B-441) (Lactobacillus paracasei).
